Ortholog: arsenite/tail-anchored protein-transporting ATPase
KEGG ortholog K01551
Symbol: arsA, ASNA1, GET3
EC: 7.3.2.7, 7.3.-.-

Pathways
* Protein export (map03060)
* Peroxisome - yeast (map04149)

Diseases
* Dilated cardiomyopathy (H00294)

Functional classification
* KEGG Orthology (KO) > Brite Hierarchies > Protein families: genetic information processing > Membrane trafficking
* KEGG Orthology (KO) > Brite Hierarchies > Protein families: signaling and cellular processes > Transporters
* Enzymes > 7. Translocases > 7.3  Catalysing the translocation of inorganic anions and their chelates > 7.3.2  Linked to the hydrolysis of a nucleoside triphosphate > 7.3.2.7  arsenite-transporting ATPase
* Membrane trafficking > Endoplasmic reticulum (ER) - Golgi transport > Retrieval pathways > Golgi to ER traffic proteins (GET)
* Transporters > Other transporters > Electrochemical potential-driven transporters

Genes in model organisms
* Homo sapiens (human): GET3
* Mus musculus (house mouse): Get3
* Drosophila melanogaster (fruit fly): CG1598
* Caenorhabditis elegans (nematode): asna-1
* Saccharomyces cerevisiae (budding yeast): GET3
* Arabidopsis thaliana (thale cress): AT1G01910, AT3G10350, AT5G60730
* Rattus norvegicus (rat): Get3
* Danio rerio (zebrafish): get3
* Schizosaccharomyces pombe (fission yeast): get3
* Oryza sativa japonica (Japanese rice): 4330712, 4347615
* Mycobacterium tuberculosis H37Rv: Rv2184c
* Synechocystis sp. PCC 6803: sll0086

Cross-references
* COG: COG0003
* GO: 0015446
* TC: 2.A.59.1 3.A.4.1 3.A.19.1 3.A.21.1

References
* Bruhn DF et al. The arsenical resistance operon of IncN plasmid R46. FEMS Microbiol Lett 139:149-53 (1996) PMID:8674982
* Mariappan M et al. The mechanism of membrane-associated steps in tail-anchored protein insertion. Nature 477:61-6 (2011) doi:10.1038/nature10362
